One lipid class (a kind of Ganglioside GD3), from SwissLipids.
SMILES: O([C@@H]1[C@H]([C@H](O[C@@H]2[C@H](O[C@@H](OC[C@@H]([C@@H](/C=C/CCCCCCCCCCCCCCC)O)NC(=O)*)[C@@H]([C@H]2O)O)CO)O[C@@H]([C@@H]1O)CO)O)[C@]3(O[C@]([C@@H]([C@H](C3)O)NC(C)=O)([C@@H]([C@H](O[C@]4(O[C@]([C@@H]([C@H](C4)O)NC(C)=O)([C@@H]([C@@H](CO)O)O)[H])C(=O)[O-])CO)O)[H])C([O-])=O

Together, these records describe Ganglioside GD3(d20:1(4E)).